# Buxamine E
KEGG compound C10795

Properties
  Formula: C26H44N2
  Exact mass: 384.3504
  Mol weight: 384.64

Classification
  Phytochemical compounds > Alkaloids > Alkaloids derived by amination reactions > Steroid alkaloids

Cross-references
  CAS: 14317-17-0
  PubChem: 12978
  ChEBI: 3249
  KNApSAcK: C00002241
  J-GLOBAL: J15.421K
